beta-myrcene
Homo sapiens, Comparative Toxicogenomics Database, MeSH C008574

Beta-myrcene results in decreased activity of protein:
- CYP1A1 (PMID 34181028)
